Pathway figure: Integrated Analysis of mRNA and lncRNA Expression Profiles Reveals Regulatory Networks Associated with Decompensated Cirrhosis
Paper: Integrated Analysis of mRNA and lncRNA Expression Profiles Reveals Regulatory Networks Associated with Decompensated Cirrhosis. Li Zhang, et al. J Immunol Res. 2022;2022:1805216. PMC9691389, F6
Candidate Homo sapiens genes, from OCR of the figure and alias matching: TERC, LDLR, ERBB4, ARF6, AMPH, AP2A1, ACTB, DAB2, HSPA6, AP2A2, CBLB, AP2B1, EPN2, ZFYVE9, SMAD2, EHD4, GABARAP, GABARAPL2, RAB4A, FCAR, TLR2, HGS, FCGR2A, FCGR2B, FCGR3B, CHMP4A, VPS28, THBS3, TPP1, HLA-DOA, HLA-A, NAPSA, CD68, HGSNAT, ACP5, SLC11A2

Caption: Overview of phagosome/endosome/autophagy-lysosome pathways in PBMCs from patients with decompensated cirrhosis. (a) The overview of phagosome/endosome/autophagy-lysosome pathways based on the expression levels of differentially expressed mRNAs. The figure was drawn according to the information from KEGG PATHWAY database. The molecules in red were upregulated in PBMCs from DCC patients, and the molecules in green were downregulated in PBMCs from DCC patients. (b) The overview of phagosome/endosome/autophagy-lysosome pathways according to the target genes of DE-lncRNAs and genes involved in RASEs. The molecules in blue were lncRNA target genes, and the molecules in yellow were genes involved in RASEs.
